1-monomyristin
Homo sapiens, Comparative Toxicogenomics Database, MeSH C106022

Interactions in context:
- 1-monomyristin inhibits the reaction [IYD protein results in increased metabolism of Monoiodotyrosine] (PMID 33352258)
